MNXR186744: mitogen-activated protein kinase kinase

Reaction: ATP (MNXM3) + Glycogenin (MNXM93437) = ADP (MNXM40333) + O(4)-phospho-L-tyrosine residue (MNXM728694)
Not balanced or not checked.
Compounds:
- ATP (MNXM3; chebi:30616), C10H12N5O13P3, charge -4, SMILES NC1=NC=NC2=C1N=CN2[C@@H]1O[C@H](COP(=O)([O-])OP(=O)([O-])OP(=O)([O-])[O-])[C@@H](O)[C@H]1O
- Glycogenin (MNXM93437; keggC:C01702), C10H10N2O3*2, charge 0, SMILES [*]NC(=O)[C@H](CC1=CC=C(O)C=C1)NC([*])=O
- ADP (MNXM40333; chebi:456216), C10H12N5O10P2, charge -3, SMILES NC1=NC=NC2=C1N=CN2[C@@H]1O[C@H](COP(=O)([O-])OP(=O)([O-])[O-])[C@@H](O)[C@H]1O
- O(4)-phospho-L-tyrosine residue (MNXM728694; chebi:61972), C9H10NO5P*2, charge 0, SMILES [*]N[C@@H](CC1=CC=C(OP(=O)(O)O)C=C1)C([*])=O
EC numbers: 2.7.12.2 (mitogen-activated protein kinase kinase)

The same reaction in each source database:
- ModelSEED rxn46209: ATP + GLYCOGENIN = ADP + H+ + Protein-tyrosine-phosphates
